# dTDP-Rha:alpha-D-Gal-diphosphoundecaprenol alpha-1,3-rhamnosyltransferase
EC 2.4.1.377
Class: Transferases > Glycosyltransferases > Hexosyltransferases
Systematic name: dTDP-beta-L-rhamnose:alpha-D-galactosyl-diphospho-ditrans,octacis-undecaprenol 3-alpha-rhamnosyltransferase (configuration-inverting)
Also called: wbaN (gene name); rfbN (gene name)

Reaction
* dTDP-beta-L-rhamnose + alpha-D-galactosyl-diphospho-ditrans,octacis-undecaprenol = dTDP + alpha-L-Rha-(1->3)-alpha-D-Gal-PP-Und

Reactions in KEGG
* dTDP-L-rhamnose + alpha-D-Galactosyl-diphospho-ditrans,octacis-undecaprenol <=> dTDP + G13156 (R12739)

Substrates
* dTDP-beta-L-rhamnose; alpha-D-galactosyl-diphospho-ditrans,octacis-undecaprenol

Products
* dTDP; alpha-L-Rha-(1->3)-alpha-D-Gal-PP-Und

Comment
* The enzyme, characterized from several Salmonella strains, participates in the biosynthesis of the repeat unit of O antigens produced by strains that belong to the A, B, D and E groups.

Orthologs
* O-antigen biosynthesis alpha-1,3-rhamnosyltransferase (rfbN, wbaN, K12992)

History
* EC 2.4.1.377 created 2021

References
* Liu D et al. Glycosyl transferases of O-antigen biosynthesis in Salmonella enterica: identification and characterization of transferase genes of groups B, C2, and E1. J Bacteriol 175:3408-13 (1993) PMID:7684736
